Type: protein
Organism: Homo sapiens

Targets:
[this protein] is a component of SF3a (complex). PMID 8349644
[this protein] is a component of U2 snRNP complex (complex). PMID 30765414

Regulator: SF3A1
Identifier: Q15459
Protein name: Splicing factor 3A subunit 1